Organism: Homo sapiens

Regulation collected from pathway and interaction resources:
1. RFX2 (DNA-binding protein RFX2) induces transcription of [this gene product] [ExTRI, NTNU.Curated; PMID 14743396, 15229132, 15526285, 16676351, 18247329]
2. AR (Androgen receptor) regulates transcription of [this gene product] [HTRIdb; PMID 20610535]
3. FOXP3 (Forkhead box protein P3) regulates transcription of [this gene product] [HTRIdb; PMID 20554955]

Intercellular roles and location: intracellular

Target: H1-6
Identifier: P22492
Protein name: Histone H1t